Pathway: tetrahydrofolate interconversion
Organism: Rickettsia conorii (strain ATCC VR-613 / Malish 7)

Class: One-carbon metabolism

Member: Bifunctional protein FolD, gene folD (RC0636), UniProt Q92HY4, EC 1.5.1.5, 3.5.4.9
  (6R)-5,10-methylene-5,6,7,8-tetrahydrofolate + NADP(+) = (6R)-5,10-methenyltetrahydrofolate + NADPH [RHEA:22812]
  (6R)-5,10-methenyltetrahydrofolate + H2O = (6R)-10-formyltetrahydrofolate + H(+) [RHEA:23700]
  Evidence for the pathway: by sequence model
Member: Serine hydroxymethyltransferase, gene glyA (RC1146), UniProt Q92GH7, EC 2.1.2.1
  (6R)-5,10-methylene-5,6,7,8-tetrahydrofolate + glycine + H2O = (6S)-5,6,7,8-tetrahydrofolate + L-serine [RHEA:15481]
  Cofactors: pyridoxal 5'-phosphate
  Location: Cytoplasm
  Function: Catalyzes the reversible interconversion of serine and glycine with tetrahydrofolate (THF) serving as the one-carbon carrier. This reaction serves as the major source of one-carbon groups required for the biosynthesis of purines, thymidylate, methionine, and other important biomolecules. Also exhibits THF-independent aldolase activity toward beta-hydroxyamino acids, producing glycine and aldehydes, via a retro-aldol mechanism.
  Evidence for the pathway: by sequence model
